MNXR130790: reaction in the MetaNetX namespace

Reaction: Benzyloxycarbonyl-Val-Arg + coumarin 120 = Benzyloxycarbonyl-Val-Arg-7-Amino-4-methylcoumarin + H2O
Not balanced or not checked.
Compounds:
- Benzyloxycarbonyl-Val-Arg (MNXM167244; sabiorkM:26980)
- coumarin 120 (MNXM16857; chebi:51771), C10H9NO2, charge 0, SMILES CC1=CC(=O)OC2=CC(N)=CC=C12
- Benzyloxycarbonyl-Val-Arg-7-Amino-4-methylcoumarin (MNXM167246; sabiorkM:26981)
- H2O (WATER; mnx:WATER), H2O, charge 0, SMILES [H]O[H]
EC numbers: 3.4.22

The same reaction in each source database:
- SABIO-RK 11781: H2O + Benzyloxycarbonyl-Val-Arg-7-Amino-4-methylcoumarin = NH2Mec + Benzyloxycarbonyl-Val-Arg
